Pathway figure: Astrocytic Kir4.1 potassium channels as a novel therapeutic target for epilepsy and mood disorders.
Paper: Astrocytic Kir4.1 potassium channels as a novel therapeutic target for epilepsy and mood disorders. Yukihiro Ohno. Neural Regen Res. 2018 Apr;13(4):651-652. PMC5950674, Figure 1
Candidate Homo sapiens genes, from OCR of the figure and alias matching: CREB3, ATF1, BDNF, MAPK1, MAPK13, MAPK12, MAPK14, CREB1, KCNJ10, MAPK3, ATF2, ARAF, CREB3L2, CREB3L3, CREB3L1, TBATA, MAP2K1, MAP2K2, CREM, CREB5, BRAF, MAPK8, HRAS, RAF1, CREB3L4, MAPK10, NRAS, MAPK11, MAPK9, KRAS

Caption: Schematic diagram showing the effects of the Kir4.1 dysfunction on neuronal excitability and astrocytic brain-derived neurotrophic factor (BDNF) expression.Dysfunction (e.g., gene mutation, reduced expression and pharmacological blockade) of Kir4.1 channels increases the extracellular K+ and glutamate levels and elevates neural excitability. Kir4.1 dysfunction also activates the Ras/Raf/MEK/ERK signaling pathway and enhances BDNF expression in astrocytes, facilitating neural sprouting, synaptogenesis, neurogenesis and reactive gliosis. Through these influences, Kir4.1-containnng channels seem to play crucial roles in modulating the development of central nervous system disorders such as epilepsy and mood disorders (e.g., major depression).
